Mlxip (MGI:MGI:2141183)
Organism: Mus musculus
Type: Gene Ontology causal activity model

Annotated activities:
- Mlxip acts causally upstream of or within nucleocytoplasmic transport [PMID 12446771]
- Mlxip has protein binding; input Mlx [PMID 12446771]
Other statements:
- Mlxip (located in cytoplasm) [PMID 12446771]
- Mlxip (located in nucleus) [PMID 12446771]